A drug

[Properties]
Formula: C14H17N5O3. 3H2O
Exact mass: 357.1648
Mol weight: 357.36

[Efficacy]
Antibacterial, Nucleic acid biosynthesis inhibitor

[Targets]
DNA gyrase

[Interactions]
CYP inhibition: CYP1A2

[Class]
Antibacterial
DG01550  Quinolone
Metabolizing enzyme inhibitor
DG01634  CYP1A2 inhibitor

This drug is Pipemidic acid hydrate (JP19).
KEGG drug D01531
Also called: Karunomazin (TN)

[Classification]
Anatomical Therapeutic Chemical (ATC) classification > J ANTIINFECTIVES FOR SYSTEMIC USE > J01 ANTIBACTERIALS FOR SYSTEMIC USE > J01M QUINOLONE ANTIBACTERIALS > J01MB Other quinolones > J01MB04 Pipemidic acid
Drug groups > Antibacterial > DG01550  Quinolone > DG00631  Pipemidic acid
Drug groups > Metabolizing enzyme inhibitor > DG01634  CYP1A2 inhibitor > DG00631  Pipemidic acid
Antimicrobials > Antibacterials > Nucleic acid synthesis inhibitor > Other quinolone
Drugs listed in the Japanese Pharmacopoeia > Chemicals
Drug metabolizing enzymes and transporters [br08309.html] > Drug metabolizing enzymes

[Comment]
ATC code: J01MB04
Chemical structure group: DG00631

[Cross-references]
CAS: 72571-82-5
PubChem: 7848594
ChEBI: 32005
LigandBox: D01531
J-GLOBAL: J2.210.676G
